Organism: Thermotoga petrophila RKU-1
Source: RegPrecise 3
Regulator type: RNA regulatory element
Size: 4 genes in 1 operons
Method: comparative genomics reconstruction; positions are relative to the first gene's start codon

Regulated operons:
- thi4-thiC-TM0789-thiDN. Element: AACCTTCCCCAGGGG... at -162 (score 69.8). Genes: thi4 (Tpet_0142): Thiazole synthase Thi4; thiC (Tpet_0141): Thiamin biosynthesis protein ThiC; TM0789 (Tpet_0140): Xylose isomerase domain-containing protein; thiDN (Tpet_0139): Phosphomethylpyrimidine kinase (EC 2.7.4.7) / Thiamin-phosphate synthase ThiN (EC 2.5.1.3).

Regulon: TPP regulon
Biological process: Thiamine biosynthesis
Effector: Thiamine pyrophosphate
Regulator family: RF00059
Regulog: TPP - Thermotogales
